Ligand: neurokinin B
Type: peptide

Targets:
- NK1 receptor [TACR1] (agonist, full agonist; pKi 6.1-6.4; human; PMID 9190866)
- NK2 receptor [TACR2] (agonist, full agonist; pKi 5.0-7.7; human; PMID 9190866, 7682062)
- NK3 receptor [Tacr3] (agonist, full agonist; pKi 8.6-8.7; mouse; PMID 11226387)
- NK3 receptor [TACR3] (agonist, full agonist; pKi 7.7-9.2; human; PMID 9190866, 11226387)
- NK3 receptor [TACR3] (agonist, full agonist; pEC50 8.4; human; PMID 1312036, 2176308)